Dikicioglu2018 - Genome-scale metabolic model of Saccharomyces cerevisiae including comprehensive iron metabolism network (BioModels MODEL1709260000): Sulfur metabolism
Organism: Saccharomyces cerevisiae S288C
5 reactions and 4 genes.
The model assigns no subsystems; reactions are grouped by the KEGG pathway of their KEGG reaction, so a group may be only a fragment of its pathway.

1. serine O-acetyltransferase
   acetyl-CoA + L-serine -> CoA + O-acetyl-L-serine  (cytoplasm)
   Evidence: PMID 8335636
   KEGG R00586

2. cysteine synthase
   hydrogen sulfide + O-acetyl-L-serine -> acetate + H+ + L-cysteine  (cytoplasm)
   Genes: MET17
   Evidence: PMID 21623372, 7765825
   KEGG R00897

3. sulfate adenylyltransferase
   ATP + H+ + sulphate -> 5'-adenylyl sulfate + diphosphate  (cytoplasm)
   Genes: MET3
   Evidence: PMID 197388
   KEGG R00529

4. adenylyl-sulfate kinase
   5'-adenylyl sulfate + ATP -> 3'-phospho-5'-adenylyl sulfate + ADP + H+  (cytoplasm)
   Genes: MET14
   Evidence: PMID 1654509
   KEGG R00509

5. sulfate adenylyltransferase (ADP)
   ADP + H+ + sulphate -> 5'-adenylyl sulfate + phosphate  (cytoplasm)
   Genes: APA1
   Evidence: PMID 2556364
   KEGG R00530

Genes: MET14, MET17, MET3, APA1